MNXR162832: Triacylglycerol acylhydrolase (16:1(9Z)/20:5(5Z,8Z,11Z,14Z,17Z)/18:2(9Z,12Z))

Reaction: 1,2-Diacyl-sn-glycerol(16:1(9Z)/20:5(5Z,8Z,11Z,14Z,17Z)) + (9Z,12Z)-octadecadienoate = Triacylglycerol (16:1(9Z)/20:5(5Z,8Z,11Z,14Z,17Z)/18:2(9Z,12Z)) + H2O
Not balanced or not checked.
Compounds:
- 1,2-Diacyl-sn-glycerol(16:1(9Z)/20:5(5Z,8Z,11Z,14Z,17Z)) (MNXM1091529; biggM:12dgr1619Z205n3)
- (9Z,12Z)-octadecadienoate (MNXM1108069; chebi:30245), C18H31O2, charge -1, SMILES CCCCC/C=C\C/C=C\CCCCCCCC(=O)[O-]
- Triacylglycerol (16:1(9Z)/20:5(5Z,8Z,11Z,14Z,17Z)/18:2(9Z,12Z)) (MNXM1094207; biggM:tag1619Z205n3182n6)
- H2O (WATER; mnx:WATER), H2O, charge 0, SMILES [H]O[H]

The same reaction in each source database:
- BiGG TAGAH_HDE_EPA_LNA_c (Triacylglycerol acylhydrolase (16:1(9Z)/20:5(5Z,8Z,11Z,14Z,17Z)/18:2(9Z,12Z))): H+ + Linoleic acid (all cis C18:2) n-6 + 1,2-Diacyl-sn-glycerol(16:1(9Z)/20:5(5Z,8Z,11Z,14Z,17Z)) = H2O H2O + Triacylglycerol (16:1(9Z)/20:5(5Z,8Z,11Z,14Z,17Z)/18:2(9Z,12Z))
